Pola2 (MGI:MGI:99690)
GO-CAM causal activity model. Organism: Mus musculus.

Annotated activities:
- Pola2 acts causally upstream of or within protein import into nucleus [direct assay: PMID 9584195]
- Pola2 acts causally upstream of or within DNA replication [direct assay: PMID 9584195]
- Pola2 has protein binding; input Pola1 [physical interaction: PMID 9584195]
Other statements:
- Pola2 (located in nucleus) [direct assay: PMID 9584195]
- Pola2 (part of alpha DNA polymerase:primase complex) [direct assay: PMID 9584195]